Relations of Homo sapiens SCN4A in HumanCyc, through Pathway Commons
Pathway Commons derived these pairs by rule from the database's reactions. Any PMIDs belong to those reactions, and may not test the pair.

SCN4A catalyses a step that follows the step catalysed by ATP1A1 [PMID 1309946, 1325650, 2430951, 2477373, 2559024, 2838329 and 51 more]; ATP1A2 [PMID 1309946, 1325650, 2430951, 2477373, 2559024, 2838329 and 51 more]; ATP1A3 [PMID 1309946, 1325650, 2430951, 2477373, 2559024, 2838329 and 51 more]; ATP1A4 [PMID 1309946, 1325650, 2430951, 2477373, 2559024, 2838329 and 51 more]; ATP1B1 [PMID 1309946, 1325650, 2430951, 2477373, 2559024, 2838329 and 51 more]; ATP1B2 [PMID 1309946, 1325650, 2430951, 2477373, 2559024, 2838329 and 51 more]; ATP1B3 [PMID 1309946, 1325650, 2430951, 2477373, 2559024, 2838329 and 51 more]; FXYD2 [PMID 1309946, 1325650, 2430951, 2477373, 2559024, 2838329 and 51 more]; NKAIN1; NKAIN2; NKAIN3; NKAIN4; SLC24A2; SLC24A3; SLC24A4; SLC24A5; SLC8A1; SLC8A2.
SCN4A catalyses a step that precedes the step catalysed by ATP1A1 [PMID 1309946, 1325650, 2430951, 2477373, 2559024, 2838329 and 51 more]; ATP1A2 [PMID 1309946, 1325650, 2430951, 2477373, 2559024, 2838329 and 51 more]; ATP1A3 [PMID 1309946, 1325650, 2430951, 2477373, 2559024, 2838329 and 51 more]; ATP1A4 [PMID 1309946, 1325650, 2430951, 2477373, 2559024, 2838329 and 51 more]; ATP1B1 [PMID 1309946, 1325650, 2430951, 2477373, 2559024, 2838329 and 51 more]; ATP1B2 [PMID 1309946, 1325650, 2430951, 2477373, 2559024, 2838329 and 51 more]; ATP1B3 [PMID 1309946, 1325650, 2430951, 2477373, 2559024, 2838329 and 51 more]; FXYD2 [PMID 1309946, 1325650, 2430951, 2477373, 2559024, 2838329 and 51 more]; NKAIN1; NKAIN2; NKAIN3; NKAIN4; SLC24A2; SLC24A3; SLC24A4; SLC24A5 [PMID 1309946, 1325650, 7720699, 8626462, 8987816, 9037075 and 41 more]; SLC8A1; SLC8A2.
SCN4A controls transport of the chemical sodium(1+) [PMID 1309946, 1325650, 7720699, 8626462, 8987816, 9037075 and 38 more].